L-aspartate degradation I
Source: HumanCyc, through Pathway Commons. Organism: Homo sapiens.
The pairs below are inferred automatically from reactions and complexes. Any citations are for those, not for the pair itself.

Relations between its molecules:
- GOT1 catalyses a step that precedes the step catalysed by GOT1L1 [PMID 3346220, 7113743, 27827456].
- GOT1L1 catalyses a step that precedes the step catalysed by GOT1 [PMID 3346220, 7113743, 27827456].
- oxaloacetate(2-) is consumed under control of GOT1L1; GOT1 [PMID 7460273].
- 2-oxoglutarate(2-) is consumed under control of GOT1L1; GOT1 [PMID 2225456, 2241899, 3346220, 6930651, 7113743, 7460273 and 3 more].
- L-glutamate(1-) is consumed under control of GOT1L1; GOT1 [PMID 2225456, 3346220, 6930651, 7113743, 7460273, 15189131 and 1 more].
- L-aspartate(1-) is consumed under control of GOT1L1; GOT1 [PMID 2225456, 2241899, 6930651, 7460273, 30365304].
- oxaloacetate(2-) is used to produce 2-oxoglutarate(2-) [PMID 2241899, 4052435, 26902786, 31422819]; L-aspartate(1-) [PMID 2241899, 4052435, 14170323, 26902786, 31422819].
- 2-oxoglutarate(2-) is used to produce oxaloacetate(2-) [PMID 2241899, 4052435, 30365304]; L-glutamate(1-) [PMID 429360, 454616, 754189, 1737786, 1931970, 1973834 and 49 more].
- L-glutamate(1-) is used to produce 2-oxoglutarate(2-) [PMID 429360, 454616, 754189, 1737786, 1931970, 1973834 and 43 more]; L-aspartate(1-) [PMID 2225456, 2241899, 4052435, 6930651, 26902786, 31422819].
- L-aspartate(1-) is used to produce oxaloacetate(2-) [PMID 2241899, 4052435, 30365304]; L-glutamate(1-) [PMID 2225456, 2241899, 2564390, 2886907, 4052435, 6930651 and 1 more].
- GOT1 controls production of oxaloacetate(2-) [PMID 2241899, 7460273, 30365304]; 2-oxoglutarate(2-) [PMID 2225456, 3346220, 6930651, 7113743, 7460273, 15189131 and 1 more]; L-glutamate(1-) [PMID 2225456, 2241899, 3346220, 6930651, 7113743, 7460273 and 3 more]; L-aspartate(1-) [PMID 2225456, 6930651, 7460273].
- GOT1L1 controls production of 2-oxoglutarate(2-), L-aspartate(1-), L-glutamate(1-), oxaloacetate(2-).
- oxaloacetate(2-) reacts with L-glutamate(1-) [PMID 2241899, 4052435, 26902786, 31422819].
- 2-oxoglutarate(2-) reacts with L-aspartate(1-) [PMID 2225456, 2241899, 4052435, 6930651, 30365304].

Genes (2): GOT1, GOT1L1
Small molecules (4): 2-oxoglutarate(2-); L-aspartate(1-); L-glutamate(1-); oxaloacetate(2-)